References for The Type IV (Conjugal DNA-Protein Transfer or VirB) Secretory Pathway (IVSP) Family (TC 3.A.7)

Abajy, M.Y., J. Kopeć, K. Schiwon, M. Burzynski, M. Döring, C. Bohn, and E. Grohmann. (2007). A type IV-secretion-like system is required for conjugative DNA transport of broad-host-range plasmid pIP501 in gram-positive bacteria. J. Bacteriol. 189: 2487-2496.
Ahmed, M.M., K.M. Aboshanab, Y.M. Ragab, D.M. Missiakas, and K.A. Aly. (2018). The transmembrane domain of the Staphylococcus aureus ESAT-6 component EssB mediates interaction with the integral membrane protein EsaA, facilitating partially regulated secretion in a heterologous host. Arch. Microbiol. [Epub: Ahead of Print]
Alvarez-Martinez, C.E. and P.J. Christie. (2009). Biological diversity of prokaryotic type IV secretion systems. Microbiol. Mol. Biol. Rev. 73: 775-808.
Anderson, M., Y.H. Chen, E.K. Butler, and D.M. Missiakas. (2011). EsaD, a secretion factor for the Ess pathway in Staphylococcus aureus. J. Bacteriol. 193: 1583-1589.
Arechaga, I., A. Peña, S. Zunzunegui, M. del Carmen Fernández-Alonso, G. Rivas, and F. de la Cruz. (2008). ATPase activity and oligomeric state of TrwK, the VirB4 homologue of the plasmid R388 type IV secretion system. J. Bacteriol. 190: 5472-5479.
Bauer, T., T. Rösch, M. Itaya, and P.L. Graumann. (2011). Localization pattern of conjugation machinery in a Gram-positive bacterium. J. Bacteriol. 193: 6244-6256.
Berger, B.R. and P.J. Christie. (1994). Genetic complementation analysis of the Agrobacterium tumefaciens virB operon: virB2 through virB11 are essential virulence genes. J. Bacteriol. 176: 3646-3660.
Berthet, F.X., P.B. Rasmussen, I. Rosenkrands, P. Andersen, and B. Gicquel. (1998). A Mycobacterium tuberculosis operon encoding ESAT-6 and a novel low-molecular-mass culture filtrate protein (CFP-10). Microbiology 144(Pt11): 3195-3203.
Bhattacharjee, M.K., S.C. Kachlany, D.H. Fine, and D.H. Figurski. (2001). Nonspecific adherence and fibril biogenesis by Actinobacillus actinomycetemcomitans : TadA protein is an ATPase. J. Bacteriol. 183: 5927-5936.
Bohne, J., A. Yim, and A.N. Binns. (1998). The Ti plasmid increases the efficiency of Agrobacterium tumefaciens as a recipient in virB-mediated conjugal transfer of an IncQ plasmid. Proc. Natl. Acad. Sci. USA 95: 7057-7062.
Burts, M.L., W.A. Williams, K. DeBord, and D.M. Missiakas. (2005). EsxA and EsxB are secreted by an ESAT-6-like system that is required for the pathogenesis of Staphylococcus aureus infections. Proc. Natl. Acad. Sci. USA 102: 1169-1174.
Cambronne, E.D., and C.R. Roy. (2007). The Legionella pneumophila IcmSW Complex Interacts with Multiple Dot/Icm Effectors to Facilitate Type IV Translocation. PLoS Pathog.3: e188.
Cao, T.B. and M.H. Saier, Jr. (2001). Conjugal type IV macromolecular transfer systems of Gram-negative bacteria: Organismal distribution, structural constraints and evolutionary conclusions. Microbiology 147: 3201-3214.
Cascales, E. and P.J. Christie. (2004). Definition of a bacterial type IV secretion pathway for a DNA substrate. Science 304: 1170-1173.
Cendron, L., M. Couturier, A. Angelini, N. Barison, M. Stein, and G. Zanotti. (2009). The Helicobacter pylori CagD (HP0545, Cag24) protein is essential for CagA translocation and maximal induction of interleukin-8 secretion. J. Mol. Biol. 386: 204-217.
Censini, S., C. Lange, Z. Xiang, J.E. Crabtree, P. Ghiara, M. Borodovsky, R. Rappuoli, and A. Covacci. (1996). Cag, a pathogenicty island of Helicobacter pylori, encodes type I-specific and disease-associated virulence factors. Proc. Natl. Acad. Sci U.S.A. 93: 14648-146-53.
Chandran, V., R. Fronzes, S. Duquerroy, N. Cronin, J. Navaza, and G. Waksman. (2009). Structure of the outer membrane complex of a type IV secretion system. Nature 462: 1011-1015.
Chang, Y.W., L.A. Rettberg, A. Treuner-Lange, J. Iwasa, L. Søgaard-Andersen, and G.J. Jensen. (2016). Architecture of the type IVa pilus machine. Science 351: aad2001.
Chen, Y.H., M. Anderson, A.P. Hendrickx, and D. Missiakas. (2012). Characterization of EssB, a protein required for secretion of ESAT-6 like proteins in Staphylococcus aureus. BMC Microbiol 12: 219.
Christie, P.J. (1997). Agrobacterium tumefaciens T-complex transport apparatus: a paradigm for a new family of multifunctional transporters in eubacteria. J. Bacteriol. 179: 3085-3094.
Christie, P.J. (2001). Type IV secretion: intercellular transfer of macromolecules by systems ancestrally related to conjugation machines. Molec. Microbiol. 40: 294-305.
Clock, S.A., P.J. Planet, B.A. Perez, and D.H. Figurski. (2008). Outer membrane components of the Tad (tight adherence) secreton of Aggregatibacter actinomycetemcomitans. J. Bacteriol. 190: 980-990.
Converse, S.E. and J.S. Cox. (2005). A protein secretion pathway critical for Mycobacterium tuberculosis virulence is conserved and functional in Mycobacterium smegmatis. J. Bacteriol. 187: 1238-1245.
De Buck, E., J. Anné, and E. Lammertyn. (2007). The role of protein secretion systems in the virulence of the intracellular pathogen Legionella pneumophila. Microbiology. 153: 3948-3953.
den Hartigh, A.B., H.G. Rolán, M.F. de Jong, and R.M. Tsolis. (2008). VirB3 to VirB6 and VirB8 to VirB11, but not VirB7, are essential for mediating persistence of Brucella in the reticuloendothelial system. J. Bacteriol. 190: 4427-4436.
Draper, O., R. Middleton, M. Doucleff, and P.C. Zambryski. (2006). Topology of the VirB4 C terminus in the Agrobacterium tumefaciens VirB/D4 type IV secretion system. J. Biol. Chem. 281: 37628-37635.
Dreiseikelmann, B. (1994). Translocation of DNA across bacterial membranes. Microbiol. Rev. 58: 293-316.
Fischer, W. (2011). Assembly and molecular mode of action of the Helicobacter pylori Cag type IV secretion apparatus. FEBS J. 278: 1203-1212.
Fronzes, R., E. Schäfer, L. Wang, H.R. Saibil, E.V. Orlova, and G. Waksman. (2009). Structure of a type IV secretion system core complex. Science 323: 266-268.
Frost, L.S., K. Ippen-Ihler, and R.A. Skurray. (1994). Analysis of the sequence and gene products of the transfer region of the F sex factor. Microbiol. Rev. 58: 162-210.
Gao, W., H. Jing, B. Qiu, S. Zhang, J. Zhang, L. Xu, F. Ba, S. Xie, X.M. Liu, L. Li, and M. Yao. (2025). Effects of Biofilm Formation on Gastrointestinal Tolerance, Mucoadhesion and Transcriptomic Responses of Probiotics. Food Sci Nutr 13: e70206.
Gelvin, S.B. (2000). Agrobacterium and plant genes involved in T-DNA transfer and integration. Annu. Rev. Plant Physiol. Plant Mol. Biol. 51: 223-256.
Ghosal, D., K.C. Jeong, Y.W. Chang, J. Gyore, L. Teng, A. Gardner, J.P. Vogel, and G.J. Jensen. (2019). Molecular architecture, polar targeting and biogenesis of the Legionella Dot/Icm T4SS. Nat Microbiol. [Epub: Ahead of Print]
Gomis-Rüth, F.X., G. Moncalián, R. Pérez-Luque, A. González, E. Cabezón, F. de la Cruz, and M. Coll. (2001). The bacterial conjugation protein TrwB resembles ring helicases and F1-ATPase. Nature 409: 637-641.
Greub, G., F. Collyn, L. Guy, and C.A. Roten. (2004). A genomic island present along the bacterial chromosome of the Parachlamydiaceae UWE25, an obligate amoebal endosymbiont, encodes a potentially functional F-like conjugative DNA transfer system. BMC Microbiol 4: 48.
Grohmann, E., G. Muth, and M. Espinosa. (2003). Conjugative plasmid transfer in Gram-positive bacteria. Microbiol. Mol. Biol. Rev. 67: 277-301.
Grynberg M., Z. Li, E. Szczurek, A. Godzik. (2007). Putative type IV secretion genes in Bacillus anthracis. Trends Microbiol.15: 191-195.
Guo, M., S. Jin, D. Sun, C.L. Hew, and S.Q. Pan. (2007). Recruitment of conjugative DNA transfer substrate to Agrobacterium type IV secretion apparatus. Proc. Natl. Acad. Sci. USA 104: 20019-20024.
Haase, E.M., J.O. Stream, and F.A. Scannapieco. (2003). Transcriptional analysis of the 5' terminus of the flp fimbrial gene cluster from Actinobacillus actinomycetemcomitans . Microbiology 149: 205-215.
Hamilton, H.L., N.M. Domínguez, K.J. Schwartz, K.T. Hackett, and J.P. Dillard. (2005). Neisseria gonorrhoeae secretes chromosomal DNA via a novel type IV secretion system. Mol. Microbiol. 55: 1704-1721.
Hirt, H., D.A. Manias, E.M. Bryan, J.R. Klein, J.K. Marklund, J.H. Staddon, M.L. Paustian, V. Kapur, and G.M. Dunny. (2005). Characterization of the pheromone response of the Enterococcus faecalis conjugative plasmid pCF10: complete sequence and comparative analysis of the transcriptional and phenotypic responses of pCF10-containing cells to pheromone induction. J. Bacteriol. 187: 1044-1054.
Hofreuter, D., A. Karnholz, and R. Haas. (2003). Topology and membrane interaction of Helicobacter pylori ComB proteins involved in natural transformation competence. Int. J. Med. Microbiol. 293: 153-165.
Hofreuter, D., S. Odenbreit, G. Henke, and R. Haas. (1998). Natural competence for DNA transformation in Helicobacter pylori: identification and genetic characterization of the comB locus. Mol. Microbiol. 28: 1027-1038.
Jakubowski, S.J., J.E. Kerr, I. Garza, V. Krishnamoorthy, R. Bayliss, G. Waksman, and P.J. Christie. (2009). Agrobacterium VirB10 domain requirements for type IV secretion and T pilus biogenesis. Mol. Microbiol. 71: 779-794.
Jakubowski, S.J., V. Krishnamoorthy, E. Cascales, and P.J. Christie. (2004). Agrobacterium tumefaciens VirB6 domains direct the ordered export of a DNA substrate through a type IV secretion System. J. Mol. Biol. 341: 961-977.
Johnson, C.M. and A.D. Grossman. (2015). Integrative and Conjugative Elements (ICEs): What They Do and How They Work. Annu Rev Genet 49: 577-601.
Judd, P.K., D. Mahli, and A. Das. (2005). Molecular characterization of the Agrobacterium tumefaciens DNA transfer protein VirB6. Microbiol. 151: 3483-3492.
Kachlany, S.C., P.J. Planet, M.K. Bhattacharjee, E. Kollia, R. DeSalle, D.H. Fine, and D.H. Figurski. (2000). Nonspecific adherence by Actinobacillus actinomycetemcomitans requires genes widespread in bacteria and archaea. J. Bacteriol. 182: 6169-6176.
Karnholz, A., C. Hoefler, S. Odenbreit, W. Fischer, D. Hofreuter, and R. Haas. (2006). Functional and topological characterization of novel components of the comB DNA transformation competence system in Helicobacter pylori. J. Bacteriol. 188: 882-893.
Krall, L., U. Wiedemann, G. Unsin, S. Weiss, N. Domke, and C. Baron. (2002). Detergent extraction identifies different VirB protein subassemblies of the type IV secretion machinery in the membranes of Agrobacterium tumefaciens. Proc. Natl. Acad. Sci. USA 99: 11405-11410.
Kutter, S., R. Buhrdorf, J. Haas, W. Schneider-Brachert, R. Haas, and W. Fischer. (2008). Protein subassemblies of the Helicobacter pylori Cag type IV secretion system revealed by localization and interaction studies. J. Bacteriol. 190: 2161-2171.
Lammertyn, E. and Anne, J. (2004). Protein secretion in Legionella pneumophila and its relation to virulence. FEMS Microbiol. Lett. 238: 273-279.
Lång, E., K. Haugen, B. Fleckenstein, H. Homberset, S.A. Frye, O.H. Ambur, and T. Tønjum. (2009). Identification of neisserial DNA binding components. Microbiology 155: 852-862.
Lanka, E. (1995). DNA processing reactions in bacterial conjugation. Annu. Rev. Biochem. 64: 141-169.
Lee, C.A., J. Thomas, and A.D. Grossman. (2012). The Bacillus subtilis conjugative transposon ICEBs1 mobilizes plasmids lacking dedicated mobilization functions. J. Bacteriol. 194: 3165-3172.
Lee, C.A., J.M. Auchtung, R.E. Monson, and A.D. Grossman. (2007). Identification and characterization of int (integrase), xis (excisionase) and chromosomal attachment sites of the integrative and conjugative element ICEBs1 of Bacillus subtilis. Mol. Microbiol. 66: 1356-1369.
Li, P.L., I. Hwang, H. Miyagi, H. True, and S.K. Farrand. (1999). Essential components of the Ti plasmid trb system, a type IV macromolecular transporter. J. Bacteriol. 181: 5033-5041.
Lim, Y.M., A.J. de Groof, M.K. Bhattacharjee, D.H. Figurski, and E.A. Schon. (2008). Bacterial conjugation in the cytoplasm of mouse cells. Infect. Immun. 76: 5110-5119.
Ling, F., X. Wang, D. Dai, M. Yu, C. Chen, J. Qian, C. Liu, Y. Zhang, J. Ding, X.W. Guan, and S. Shao. (2013). The Helicobacter pylori protein CagM is located in the transmembrane channel that is required for CagA translocation. Curr. Microbiol. 67: 531-536.
Llosa, M. and D. O''Callaghan. (2004). Euroconference on the Biology of Type IV Secretion Processes: bacterial gates into the outer world. Mol. Microbiol. 53: 1-8.
Llosa, M. and I. Alkorta. (2017). Coupling Proteins in Type IV Secretion. Curr Top Microbiol Immunol 413: 143-168.
Lybarger, S.R. and M. Sandkvist. (2004). A hitchhiker's guide to type IV secretion. Science 304: 1122-1123.
Matilla, I., C. Alfonso, G. Rivas, E.L. Bolt, F. de la Cruz, and E. Cabezon. (2010). The conjugative DNA translocase TrwB is a structure-specific DNA-binding protein. J. Biol. Chem. 285: 17537-17544.
Michielse, C.B., A.F.J. Ram, R.J.J. Hooykaas, and C.A.M.J.J. van den Hondel. (2004). Agrobacterium-mediated transformation of Aspergillus awamori in the absence of full-length VirD2, VirC2, or VirE2 leads to insertion of aberrant T-DNA structures. J. Bacteriol. 186: 2038-2045.
Mossey, P., A. Hudacek, and A. Das. (2010). Agrobacterium tumefaciens type IV secretion protein VirB3 is an inner membrane protein and requires VirB4, VirB7, and VirB8 for stabilization. J. Bacteriol. 192: 2830-2838.
Ninio, S., D.M. Zuckman-Cholon, E.D. Cambronne, and C.R. Roy. (2005). The Legionella IcmS-IcmW protein complex is important for Dot/Icm-mediated protein translocation. Mol. Microbiol. 55: 912-926.
Pallen, M.J. (2002). The ESAT-6/WXG100 superfamily -- and a new Gram-positive secretion system? Trends Microbiol. 10: 209-212.
Perez, B.A., P.J. Planet, S.C. Kachlany, M. Tomich, D.H. Fine, and D.H. Figurski. (2006). Genetic analysis of the requirement for flp-2, tadV, and rcpB in Actinobacillus actinomycetemcomitans biofilm formation. J. Bacteriol. 188: 6361-6375.
Raychaudhury, S., J.D. Farelli, T.P. Montminy, M. Matthews, J.F. Ménétret, G. Duménil, C.R. Roy, J.F. Head, R.R. Isberg, and C.W. Akey. (2009). Structure and function of interacting IcmR-IcmQ domains from a type IVb secretion system in Legionella pneumophila. Structure 17: 590-601.
Rohde, M., J. Püls, R. Buhrdorf, W. Fischer, and R. Haas. (2003). A novel sheathed surface organelle of the Helicobacter pylori cag type IV secretion system. Mol. Microbiol. 49: 219-234.
Ryan, M.E., P.P. Damke, and C.L. Shaffer. (2023). DNA Transport through the Dynamic Type IV Secretion System. Infect. Immun. e0043622. [Epub: Ahead of Print]
Saier, M.H., Jr. (2006). Protein secretion and membrane insertion systems in gram-negative bacteria. J. Membr. Biol. 214: 75-90.
Saier, M.H., Jr. (2007). Active transport in communication, protection and nutrition. J. Mol. Microbiol. Biotechnol. 12: 161-164.
Salgado-Pabon, W., S. Jain, N. Turner, C. van der Does, J.P. Dillard. (2007). A novel relaxase homologue is involved in chromosomal DNA processing for type IV secretion in Neisseria gonorrhoeae . Mol. Microbiol. 66(4):930-947.
Schröder, G., S. Krause, E.L. Zechner, B. Traxler, H.J. Yeo, R. Lurz, G. Waksman, and E. Lanka. (2002). TraG-like proteins of DNA transfer systems and of the Helicobacter pylori type IV secretion system: inner membrane gate for exported substrates? J. Bacteriol. 184: 2767-2779.
Schreiner, H.C., K. Sinatra, J.B. Kaplan, D. Furgang, S.C. Kachlany, P.J. Planet, B.A. Perez, D.H. Figurski, and D.H. Fine. (2003). Tight-adherence genes of Actinobacillus actinomycetemcomitans are required for virulence in a rat model. Proc. Natl. Acad. Sci. USA 100: 7295-7300.
Seef, S., J. Herrou, P. de Boissier, L. My, G. Brasseur, D. Robert, R. Jain, R. Mercier, E. Cascales, B.H. Habermann, and T. Mignot. (2021). A Tad-like apparatus is required for contact-dependent prey killing in predatory social bacteria. Elife 10:.
Segal, E.D., J. Cha, J. Lo, S. Falkow, and L.S. Tompkins. (1999). Altered states: involvement of phosphorylation CagA in the induction of host cellular growth changes by Helicobacter pylori. Proc. Natl. Acad. Sci. USA 96: 14559-14564.
Segal, G., Feldman, M., and Zusman, T. (2005). The Icm/Dot type-IV secretion systems of Legionella pneumophila and Coxiella burnetii. FEMS Microbiol. Rev. 29: 65-81.
Sibbald, M.J., A.K. Ziebandt, S. Engelmann, M. Hecker, A. de Jong, H.J. Harmsen, G.C. Raangs, I. Stokroos, J.P. Arends, J.Y. Dubois, and J.M. van Dijl. (2006). Mapping the pathways to staphylococcal pathogenesis by comparative secretomics. Microbiol. Mol. Biol. Rev. 70: 755-788.
Stein, M., R. Rappuoli, and A. Covacci. (2000). Tyrosine phosphorylation of the Helicobacter pylori CagA antigen after cag-driven host cell translocation. Proc. Natl. Acad. Sci. USA 97: 1263-1268.
Stingl, K., S. Müller, G. Scheidgen-Kleyboldt, M. Clausen, and B. Maier. (2010). Composite system mediates two-step DNA uptake into Helicobacter pylori. Proc. Natl. Acad. Sci. USA 107: 1184-1189.
Sundaramoorthy, R., P.K. Fyfe, and W.N. Hunter. (2008). Structure of Staphylococcus aureus EsxA suggests a contribution to virulence by action as a transport chaperone and/or adaptor protein. J. Mol. Biol. 383: 603-614.
Sørensen, A.L., S. Nagai, G. Houen, P. Andersen, and A.B. Andersen. (1995). Purification and characterization of a low-molecular-mass T-cell antigen secreted by Mycobacterium tuberculosis. Infect. Immun. 63: 1710-1717.
Tato, I., S. Zunzunegui, F. de la Cruz, and E. Cabezon. (2005). TrwB, the coupling protein involved in DNA transport during bacterial conjugation, is a DNA-dependent ATPase. Proc. Natl. Acad. Sci. USA 102: 8156-8161.
Tomich, M., P.J. Planet, and D.H. Figurski. (2007). The tad locus: postcards from the widespread colonization island. Nat. Rev. Microbiol. 5: 363-375.
Tummuru M.K., S.A. Sharma, and M.J. Blaser. (1995). Helicobacter pylori picB, a homologue of the Bordetella pertussis toxin secretion protein, is required for induction of IL-8 in gastic epithelial cells. Mol. mICROBIOL. 18: 867-876.
Tzfira, T., Y. Rhee, M. Chen, T. Kunik, and V. Citovsky. (2000). Nucleic acid transport in plant-microbe interactions: the molecules that walk through walls. Annu. Rev. Microbiol. 54: 187-219.
van Kregten, M., B.I. Lindhout, P.J. Hooykaas, and B.J. van der Zaal. (2009). Agrobacterium-mediated T-DNA transfer and integration by minimal VirD2 consisting of the relaxase domain and a type IV secretion system translocation signal. Mol. Plant Microbe Interact. 22: 1356-1365.
Verma, A. and D.L. Burns. (2007). Requirements for assembly of PtlH with the pertussis toxin transporter apparatus of Bordetella pertussis. Infect. Immun. 75: 2297-2306.
Vincent C.D., J.R. Friedman, K.C. Jeong, E.C. Buford, J.L. Miller, J.P. Vogel. (2006). Identification of the core transmembrane complex of the Legionella Dot/Icm type IV secretion system. Mol. Microbiol. 62: 1278-1291.
Wang, Y., and C. Chen. (2005). Mutation analysis of the flp operon in Actinobacillus actinomycetemcomitans . Gene 351: 61-71.
Ward, D.V., O. Draper, J.R. Zupan, and P.C. Zambryski. (2002). Peptide linkage mapping of the Agrobacterium tumefaciens vir-encoded type IV secretion system reveals protein subassemblies. Proc. Natl. Acad. Sci. USA 99: 11493-11500.
Whitaker N., Chen Y., Jakubowski SJ., Sarkar MK., Li F. and Christie PJ. (2015). The All-Alpha Domains of Coupling Proteins from the Agrobacterium tumefaciens VirB/VirD4 and Enterococcus faecalis pCF10-Encoded Type IV Secretion Systems Confer Specificity to Binding of Cognate DNA Substrates. J Bacteriol. 197(14):2335-49.
Winans, S.C., D.L. Burns, and P.J. Christie. (1996). Adaptation of a conjugal transfer system for the export of pathogenic macromolecules. Trends Microbiol. 4: 64-68.
Yeo, H.-J. and G. Waksman. (2004). Unveiling molecular scaffolds of the type IV secretion system. J. Bacteriol. 186: 1919-1926.
Yuan, Q., A. Carle, C. Gao, D. Sivanesan, K.A. Aly, C. Hoppner, L. Krall, N. Domke, and C. Baron. (2005). Identification of the VirB4-VirB8-VirB5-VirB2 pilus assembly sequence of type IV secretion systems. J. Biol. Chem. 280: 26349-26359.
Yue, J., S. Heydari, D. Park, D. Chetrit, S. Tachiyama, W. Guo, J.M. Botting, S. Wu, C.R. Roy, and J. Liu. (2025). In situ structures of the Dot/Icm T4SS identify the DotA-IcmX complex as the gatekeeper for effector translocation. Proc. Natl. Acad. Sci. USA 122: e2516300122.
Zoltner, M., W.M. Ng, J.J. Money, P.K. Fyfe, H. Kneuper, T. Palmer, and W.N. Hunter. (2016). EssC: domain structures inform on the elusive translocation channel in the Type VII secretion system. Biochem. J. [Epub: Ahead of Print]
Zupan, J., C.A. Hackworth, J. Aguilar, D. Ward, and P. Zambryski. (2007). VirB1* promotes T-pilus formation in the vir-Type IV secretion system of Agrobacterium tumefaciens. J. Bacteriol. 189: 6551-6563.